# MAP3K20
Type: protein
Organism: Homo sapiens
Identifier: Q9NYL2
Protein name: Mitogen-activated protein kinase kinase kinase 20

Curated causal relations that act on it:
MAP3K20 (Mitogen-activated protein kinase kinase kinase 20) up-regulates MAP3K20 by phosphorylation at Thr162 (SRFHNHTtHMSLVGT), Ser165 (HNHTTHMsLVGTFPW), Thr161 (ASRFHNHtTHMSLVG).
  Evidence (PMID 15342622; Homo sapiens): Ionizing radiation induces mrk autophosphorylation and activation. Within the mrk kinase loop between the dfg (subdomain vii) and ape (subdomain viii) residues, there are three conserved threonine/serine residues (thr161, thr162, and ser165) that are important for activation.

PKN1 (Serine/threonine-protein kinase N1) up-regulates MAP3K20 by phosphorylation.
  Evidence (PMID 17251915; Homo sapiens): Phosphorylation of mltkalpha by pknalpha enhances its kinase activity